WAP four-disulfide core domain protein 2
KEGG ortholog K23636
Symbol: WFDC2

Diseases
  Bronchiectasis and nasal polyposis (H02836)

Functional classification
  KEGG Orthology (KO) > Brite Hierarchies > Protein families: metabolism > Peptidases and inhibitors
  Peptidases and inhibitors > Peptidase inhibitors > Family I17: WAP-type family

Genes in model organisms
  Homo sapiens (human): WFDC2
  Mus musculus (house mouse): Wfdc2
  Rattus norvegicus (rat): Wfdc2

Cross-references
  GO: 0004867 0019828

References
  Kirchhoff C et al. A major human epididymis-specific cDNA encodes a protein with sequence homology to extracellular proteinase inhibitors. Biol Reprod 45:350-7 (1991) PMID:1686187
